MAPK13: innate immunity interactions
Curated in InnateDB. Organism: Homo sapiens.

- APP interacts with MAPK13 (physical association). protein array, PMID 21832049
- EP300 interacts with MAPK13 (physical association; MAPK13 dna). chromatin immunoprecipitation assays, T cell, T-lymphocyte cell line, PMID 15286281
- MAPKAPK5 interacts with MAPK13 (phosphorylation reaction). in-gel kinase assay, PMID 9628874
- Phosphorylation of ATF2 by MAPK13 (phosphorylation; MAPK13 as enzyme, ATF2 as enzyme target). in-gel kinase assay, epithelial cell, cervical cancer cell line, PMID 10581204